Organism: Caenorhabditis elegans

Sub-pathway: S-adenosyl-L-methionine from L-methionine
Step 1 of 1: Probable S-adenosylmethionine synthase 1, gene sams-1, UniProt O17680, EC 2.5.1.6
  L-methionine + ATP + H2O = S-adenosyl-L-methionine + phosphate + diphosphate [RHEA:21080]
  Cofactors: Mg(2+), K(+)
  Evidence for the pathway: by similarity
Step 1 of 1: Probable S-adenosylmethionine synthase 3, gene sams-3, UniProt P50305, EC 2.5.1.6
  L-methionine + ATP + H2O = S-adenosyl-L-methionine + phosphate + diphosphate [RHEA:21080]
  Cofactors: Mg(2+), K(+)
  Evidence for the pathway: by similarity
Step 1 of 1: Probable S-adenosylmethionine synthase 4, gene sams-4, UniProt P50306, EC 2.5.1.6
  L-methionine + ATP + H2O = S-adenosyl-L-methionine + phosphate + diphosphate [RHEA:21080]
  Cofactors: Mg(2+), K(+)
  Function: Catalyzes the formation of S-adenosylmethionine from methionine and ATP. The reaction comprises two steps that are both catalyzed by the same enzyme: formation of S-adenosylmethionine (AdoMet) and triphosphate, and subsequent hydrolysis of the triphosphate.
  Evidence for the pathway: by similarity
Step 1 of 1: Probable S-adenosylmethionine synthase 5, gene sams-5, UniProt Q27522, EC 2.5.1.6
  L-methionine + ATP + H2O = S-adenosyl-L-methionine + phosphate + diphosphate [RHEA:21080]
  Cofactors: Mg(2+), K(+)
  Evidence for the pathway: by similarity

Pathway: S-adenosyl-L-methionine biosynthesis (amino-acid biosynthesis) in Caenorhabditis elegans.
